hydrogen oxidation III (anaerobic, NADP) in an organism that the file does not name
Subsystem of OptFlux repository model iCyc792, a genome-scale metabolic model of an organism that the file does not name. It holds 1 reaction and 5 genes.
The model file names no subsystems; reactions are grouped by the subsystem or pathway that their identifiers have in BiGG, VMH, KEGG or MetaCyc, so a group may be only a fragment of its pathway.

- NADP + H2 => H+ + NADPH in the cytosol. hydrogen:NADP+ oxidoreductase (EC 1.12.1.3), encoded by (PCC7424_4163 and PCC7424_4160) and PCC7424_4164 and PCC7424_4167 and PCC7424_4166.

Genes: PCC7424_4163, PCC7424_4160, PCC7424_4164, PCC7424_4167, PCC7424_4166